Pathway figure: Quercetin biosynthesis pathway
Paper: Lignin and Quercetin Synthesis Underlies Berry Russeting in ‘Sunshine Muscat’ Grape. Yan Huang, et al. Biomolecules. 2020 May;10(5):690. PMC7277627, Figure 10

Caption: Quercetin biosynthesis pathway. Each histogram displays the expression levels of each gene (FPKM value). The histograms in blue and red represent the down-regulated and up-regulated structural genes, respectively. Chalcone synthase, CHS. Chalcone isomerase, CHI. Flavanone 3-hydroxylase, F3H. Flavanone 3′-hydroxylase, F3′H. Flavonol synthase, FLS.
